CPSF2: innate immunity interactions
Curated in InnateDB. Organism: Homo sapiens.

CPSF2 interacts with ELAVL1 (physical association; CPSF2 rna). anti bait coimmunoprecipitation, epithelial cell, cervical cancer cell line, PMID 19322201
EZH2 interacts with CPSF2 (physical association). anti bait coimmunoprecipitation, epithelial cell, prostate gland, PMID 24457600; affinity chromatography technology, PMID 24457600